MNXR140194: reaction in the MetaNetX namespace

Reaction: K252b + an alkane = K252a + a demethylated methyl acceptor
Not balanced or not checked.
Compounds:
- K252b (MNXM11931; metacycM:CPD-11889), C26H19N3O5, charge 0, SMILES C[C@]12OC(C[C@@]1(O)C(=O)O)N1C3=CC=CC=C3C3=C4C(=O)NCC4=C4C5=C(C=CC=C5)N2C4=C31
- an alkane (MNXM730253; chebi:18310), CH3*, charge 0, SMILES [*]C
- K252a (MNXM732032; metacycM:CPD-11887), C27H21N3O5, charge 0, SMILES COC(=O)[C@]1(O)CC2O[C@]1(C)N1C3=C(C=CC=C3)C3=C4CNC(=O)C4=C4C5=CC=CC=C5N2C4=C31
- a demethylated methyl acceptor (MNXM96057; metacycM:Demethylated-methyl-acceptors), H4*, charge 0, SMILES [H][*]([H])([H])[H]

The same reaction in each source database:
- MetaCyc RXN-10928: K252b + a methylated methyl acceptor => K252a + a demethylated methyl acceptor
